small nucleolar RNA SNOR97
KEGG ortholog K28287
Symbol: SNOR97

[Genes in model organisms]
Arabidopsis thaliana (thale cress): AT1G04187, AT1G04227
